Curated lipid reactions of one Homo sapiens enzyme (SwissLipids):

- Prostaglandin H2 => Prostaglandin E2 [RHEA:12894]

The entry described above is PTGES3 (Prostaglandin E synthase 3, Q15185), Homo sapiens.